Relations of Homo sapiens VWF in Comparative Toxicogenomics Database, through Pathway Commons
Pathway Commons computed the links between genes from records about chemicals. Many just mean that two genes share a chemical or a treatment in the cited papers.

VWF has its expression controlled by ERG [PMID 29571895]; HIF1A [PMID 31953908]; NOG [PMID 27188386]; SENP1 [PMID 31953908]; TGFB1 [PMID 30165855].
VWF has its state changed by CXCL8 [PMID 25435355, 28238931]; GCLC [PMID 18556457, 29571895]; HSPA1A [PMID 25435355, 31730894]; SLC39A8 [PMID 18556457, 29571895]; SP1 [PMID 18556457, 29571895]; TNF [PMID 34678311].
VWF is affected by 1,1-bis(2-aminoethyl)-2-hydroxy-3-oxotriazane [PMID 34678311]; 17alpha-ethynylestradiol [PMID 12616983, 18298783, 18936297]; 17beta-estradiol [PMID 18692832, 30165855, 31614463]; 2,4,6-tribromophenol [PMID 31675489]; 3,3',5,5'-tetrabromobisphenol A [PMID 31675489]; 4,4'-sulfonyldiphenol [PMID 27685785, 30951980]; 5-aza-2'-deoxycytidine [PMID 23300844]; 6alpha-methylprednisolone [PMID 7491699, 20405515]; Aflatoxin B2 alpha [PMID 30157460]; Arsenic [PMID 25304211, 32525701]; Arsenic Trioxide [PMID 20458559]; CGP 52608 [PMID 28238834]; Carbon [PMID 20822968]; Glucose [PMID 31655124]; L-methionine [PMID 15870546]; Lactic Acid [PMID 30851411]; Lasiocarpine [PMID 1930190, 2384594, 2502206, 2505252, 3082357, 3134349 and 6 more]; N(alpha)-methyl-L-tryptophan [PMID 31054353]; N(gamma)-nitro-L-arginine methyl ester [PMID 34678311]; Nicotine [PMID 11166759]; Nor-9-carboxy-delta9-THC [PMID 30521419]; Vitamin E [PMID 19244175]; acrolein [PMID 31634544]; aflatoxin B1 [PMID 21641981, 30157460, 33354967]; atorvastatin [PMID 19171469].
VWF is affected by benzo[a]pyrene [PMID 20064835, 21802500, 25435355, 27901495, 30157460]; benzo[e]pyrene [PMID 30157460]; bisphenol A [PMID 27685785, 29097150, 32156529]; cadmium atom [PMID 29571895]; cadmium dichloride [PMID 20580663, 29571895]; calcitriol [PMID 26485663]; cisplatin [PMID 16301596, 23300844]; cocaine [PMID 10493323, 11988210]; cortisol [PMID 25763180]; desmopressin [PMID 1837767, 2738447, 3259400]; dioxygen [PMID 31953908]; dorsomorphin [PMID 27188386]; doxorubicin [PMID 29803840]; folic acid [PMID 26056802]; gemcitabine [PMID 20531411]; gestodene [PMID 12616983]; mercury dibromide [PMID 26272509, 27188386]; methapyrilene [PMID 30157460]; methylmercury chloride [PMID 28001369]; mifepristone [PMID 25763180]; paracetamol [PMID 12654133]; perindopril [PMID 12224817]; phenylmercury acetate [PMID 26272509, 27188386]; phytoestrogen [PMID 16019205]; picoxystrobin [PMID 33512557].
VWF is affected by progesterone [PMID 18692832]; raloxifene hydrochloride [PMID 15850603]; silicon dioxide [PMID 29658397]; sodium arsenite [PMID 12703962, 29044176, 29301061, 29361514, 34032870]; sophoraflavanone B [PMID 16019205]; tamoxifen [PMID 9236565, 15850603]; triclosan [PMID 34681664]; valproic acid [PMID 23179753]; xanthohumol [PMID 16019205]; zoledronic acid [PMID 24714768].
VWF is in a complex with ERG; GP1BA [PMID 7887899]; GP5; GP9; RORA.